IMP biosynthesis via de novo pathway in Shigella boydii serotype 18 (strain CDC 3083-94 / BS512)

Class: Purine metabolism

Sub-pathway: 5-amino-1-(5-phospho-D-ribosyl)imidazole-4-carboxamide from 5-amino-1-(5-phospho-D-ribosyl)imidazole-4-carboxylate
Step 1 of 2: Phosphoribosylaminoimidazole-succinocarboxamide synthase, gene purC (SbBS512_E2848), UniProt B2TXQ2, EC 6.3.2.6
  5-amino-1-(5-phospho-D-ribosyl)imidazole-4-carboxylate + L-aspartate + ATP = (2S)-2-[5-amino-1-(5-phospho-beta-D-ribosyl)imidazole-4-carboxamido]succinate + ADP + phosphate + 2 H(+) [RHEA:22628]
  Evidence for the pathway: by sequence model

Sub-pathway: 5-formamido-1-(5-phospho-D-ribosyl)imidazole-4-carboxamide from 5-amino-1-(5-phospho-D-ribosyl)imidazole-4-carboxamide (10-formyl THF route)
Step 1 of 1: Bifunctional purine biosynthesis protein PurH, gene purH (SbBS512_E4498), UniProt B2TWJ3, EC 2.1.2.3, 3.5.4.10
  (6R)-10-formyltetrahydrofolate + 5-amino-1-(5-phospho-beta-D-ribosyl)imidazole-4-carboxamide = 5-formamido-1-(5-phospho-D-ribosyl)imidazole-4-carboxamide + (6S)-5,6,7,8-tetrahydrofolate [RHEA:22192]
  IMP + H2O = 5-formamido-1-(5-phospho-D-ribosyl)imidazole-4-carboxamide [RHEA:18445]
  Evidence for the pathway: by sequence model

Sub-pathway: IMP from 5-formamido-1-(5-phospho-D-ribosyl)imidazole-4-carboxamide
Step 1 of 1: Bifunctional purine biosynthesis protein PurH, gene purH (SbBS512_E4498), UniProt B2TWJ3, EC 2.1.2.3, 3.5.4.10
  (6R)-10-formyltetrahydrofolate + 5-amino-1-(5-phospho-beta-D-ribosyl)imidazole-4-carboxamide = 5-formamido-1-(5-phospho-D-ribosyl)imidazole-4-carboxamide + (6S)-5,6,7,8-tetrahydrofolate [RHEA:22192]
  IMP + H2O = 5-formamido-1-(5-phospho-D-ribosyl)imidazole-4-carboxamide [RHEA:18445]
  Evidence for the pathway: by sequence model

Sub-pathway: N(2)-formyl-N(1)-(5-phospho-D-ribosyl)glycinamide from N(1)-(5-phospho-D-ribosyl)glycinamide (formate route)
Step 1 of 1: Formate-dependent phosphoribosylglycinamide formyltransferase, gene purT (SbBS512_E2124), UniProt B2U494, EC 6.3.1.21
  N(1)-(5-phospho-beta-D-ribosyl)glycinamide + formate + ATP => N(2)-formyl-N(1)-(5-phospho-beta-D-ribosyl)glycinamide + ADP + phosphate + H(+) [RHEA:24829]
  Evidence for the pathway: by sequence model

Sub-pathway: 5-amino-1-(5-phospho-D-ribosyl)imidazole from N(2)-formyl-N(1)-(5-phospho-D-ribosyl)glycinamide
Step 2 of 2: Phosphoribosylformylglycinamidine cyclo-ligase, gene purM (SbBS512_E2873), UniProt B2TXS4, EC 6.3.3.1
  2-formamido-N(1)-(5-O-phospho-beta-D-ribosyl)acetamidine + ATP = 5-amino-1-(5-phospho-beta-D-ribosyl)imidazole + ADP + phosphate + H(+) [RHEA:23032]
  Location: Cytoplasm
  Evidence for the pathway: by sequence model
